Smallbone2013 - Yeast metabolic model with modular rate law, merged with Pritchard 2002 (BioModels BIOMD0000000473): Citrate cycle (TCA cycle)
Organism: Saccharomyces cerevisiae S288C
7 reactions.
The model assigns no subsystems; reactions are grouped by the KEGG pathway of their KEGG reaction, so a group may be only a fragment of its pathway.

1. citrate to cis-aconitate(3-) (r_0302)
   citrate ⇌ cis-aconitate  (cell)

2. cis-aconitate(3-) to isocitrate (r_0280)
   cis-aconitate ⇌ isocitrate  (cell)

3. isocitrate dehydrogenase (NAD+) (r_0658)
   isocitrate + NAD ⇌ 2-oxoglutarate + CO2 + NADH  (cell)

4. fumarase (r_0451)
   fumarate ⇌ (S)-malate  (cell)

5. malate dehydrogenase (r_0713)
   (S)-malate + NAD ⇌ NADH + oxaloacetate  (cell)

6. phosphoenolpyruvate carboxykinase (r_0884)
   ATP + oxaloacetate ⇌ ADP + CO2 + phosphoenolpyruvate  (cell)

7. pyruvate carboxylase (r_0958)
   ATP + bicarbonate + pyruvate ⇌ ADP + oxaloacetate + phosphate  (cell)